Organism: Homo sapiens

Complexes listed under this subunit:
[this subunit] x4 [PDB; PDB:4ae8, PDB:4gah]

Subunit: THEM4